Protein: EZH2 (enhancer of zeste 2 polycomb repressive complex 2 subunit)
Species: Homo sapiens
Database: PhosphoSitePlus regulatory sites
Protein type: EC 2.1.1.43; METHYLTRANSFERASE; Methyltransferase; Methyltransferase, protein lysine
UniProt: Q15910

Modified sites with a known effect (26):
- K20 methylation: VCWRKRVkSEYMRLR | function: protein degradation; molecular association, regulation; ubiquitination; intracellular localization; phosphorylation | process: cell growth, inhibited | protein binding: L3MBTL3 (induced); H3 (induced) | note: Reduces S21 phosphorylation, inhibits hyperplasia | PMID 38346162
- S21 phosphorylation: CWRKRVKsEYMRLRQ | function: protein stabilization; molecular association, regulation; methylation; intracellular localization; enzymatic activity, inhibited; phosphorylation; enzymatic activity, induced | process: carcinogenesis, induced; DNA repair, induced; chromatin organization, altered; cell growth, induced; apoptosis, inhibited; cell motility, inhibited; transcription, induced | protein binding: H3 (disrupted); POLR2A (induced); CTNNB1 (induced); NFAT2 (induced) | PMID 16224021; 26517694; 34230470; 34943970; 35031563; 37670785; 38346162
- S76 O-GlcNAc: HILTSVSsLRGTREC | function: protein stabilization; methylation | process: carcinogenesis, induced | note: increases H3K27me3 | PMID 24474760
- S220 phosphorylation: RPPRKFPsDKIFEAI | domain PRC2_HTH_1 | function: protein stabilization; molecular association, regulation; ubiquitination | protein binding: USP36 (induced) | note: deubiquitination/inhibit ubiquitination | PMID 31434700
- Y244 phosphorylation: AEELKEKyKELTEQQ | domain PRC2_HTH_1 | function: molecular association, regulation; protein conformation | process: cell growth, induced; transcription, induced | protein binding: POLR2A (induced); PRRC2C iso2 (induced) | other binding: DNA (induced) | PMID 27297789; 32631994
- T261 phosphorylation: GALPPECtPNIDGPN | function: protein degradation | process: cell motility, inhibited; transcription, inhibited | PMID 28242758
- K307 dimethylation: HATPNTYkRKNTETA | function: protein stabilization | process: transcription, inhibited | note: EZH2 and SMYD2 collectively modulate the invasion of breast cancer cells | PMID 31693890
- T311 phosphorylation: NTYKRKNtETALDNK | function: molecular association, regulation; enzymatic activity, inhibited | process: carcinogenesis, inhibited; cell growth, inhibited; transcription, induced | protein binding: SUZ12 (induced); RBBP4 (disrupted); SUZ12 (disrupted) | PMID 29351847; 34775498
- K332 ubiquitylation: YQHLEGAkEFAAALT | function: protein degradation | process: apoptosis, inhibited | PMID 29540569
- R342 methylation: AAALTAErIKTPPKR | function: protein stabilization; molecular association, regulation; ubiquitination; phosphorylation | process: carcinogenesis, induced; cell motility, induced; transcription, inhibited | protein binding: TRAF6 (disrupted) | other binding: DNA (induced) | note: inhibits phosphorylation and ubiquitination of itself | PMID 32895488
- T345 phosphorylation: LTAERIKtPPKRPGG | function: protein degradation; molecular association, regulation; ubiquitination; protein conformation | process: carcinogenesis, induced; carcinogenesis, inhibited; carcinogenesis, altered; cell growth, induced; cell motility, altered; transcription, altered; cell growth, altered | protein binding: SUZ12 (induced); H3 (induced); AR (induced) | other binding: RNA (induced) | PMID 20935635; 21659531; 25800736; 27716745; 32895488; 34489572; 35682829
- K348 acetylation: ERIKTPPkRPGGRRR | function: protein stabilization; molecular association, regulation; phosphorylation | process: carcinogenesis, induced; cell motility, induced; transcription, inhibited | other binding: DNA (induced) | note: inhibits phosphorylation at T345 and T487 | PMID 25800736; 31948940
- S363 phosphorylation: GRLPNNSsRPSTPTI | process: cell growth, inhibited; cell motility, inhibited | note: decreases H3K27 trimethylation | PMID 27494834
- T367 phosphorylation: NNSSRPStPTINVLE | function: molecular association, regulation; intracellular localization; enzymatic activity, induced | process: carcinogenesis, induced; cell motility, induced; cell growth, inhibited; cell differentiation, induced; transcription, induced; cell motility, inhibited; transcription, inhibited | protein binding: YY1 (induced); P38A (induced) | note: induces p38 methylation and phosphorylation of p38 and AKT; inhibits H3 methylation;  leads to nuclear localization through dephosphorylation of pT367; decreases H3K27 trimethylation | PMID 20887952; 27494834; 34685528; 35992062
- K381 ubiquitylation: TINVLESkDTDSDRE | function: protein degradation | PMID 36906655
- T416 phosphorylation: EANSRCQtPIKMKPN | function: molecular association, regulation; phosphorylation | process: carcinogenesis, induced; cell motility, induced; cell growth, induced; transcription, induced; transcription, inhibited | protein binding: NIPP-1 (induced) | note: inhibition of EZH2 activity(dephosphorylation) causes CDK2 phosphorylation | PMID 23241245; 26279746; 32368395
- K421 ubiquitylation: CQTPIKMkPNIEPPE | function: protein degradation | process: transcription, induced | PMID 30425057
- K421 monomethylation: CQTPIKMkPNIEPPE | function: protein degradation | process: cell growth, inhibited; cell motility, inhibited | note: promotes M2 macrophage polarization | PMID 36127410
- T487 phosphorylation: APAEDVDtPPRKKKR | function: protein degradation; molecular association, regulation; protein stabilization; ubiquitination; phosphorylation | process: carcinogenesis, induced; carcinogenesis, inhibited; cell motility, induced; cell growth, induced; apoptosis, inhibited; transcription, induced; transcription, altered | protein binding: FOXM1 (induced); SUZ12 (disrupted); RACK7 (induced); EED (disrupted) | note: enhances PRC2 stability and T487 phosphorylation | PMID 21659531; 25800736; 27716745; 32537408; 32895488; 33593912; 35960849; 38031139
- K510 methylation: LWAAHCRkIQLKKDG | function: enzymatic activity, induced | PMID 31488576
- K514 methylation: HCRKIQLkKDGSSNH | function: enzymatic activity, induced | PMID 31488576
- K515 methylation: CRKIQLKkDGSSNHV | function: enzymatic activity, induced | PMID 31488576
- K634 ubiquitylation: FIKDPVQkNEFISEY | domain SET | function: protein stabilization; phosphorylation | process: carcinogenesis, induced; cell motility, induced; transcription, altered | note: enhances PRC2 stability and T487 phosphorylation | PMID 38031139
- Y641 phosphorylation: KNEFISEyCGEIISQ | domain SET | function: protein stabilization; molecular association, regulation; ubiquitination | protein binding: BTRC (induced) | PMID 24469040
- S652 phosphorylation: EYCGEIIsQDEADRR | domain SET | function: molecular association, regulation | process: cell cycle regulation; DNA repair, induced | protein binding: SUZ12 (disrupted); EED (disrupted) | PMID 24162653
- S734 phosphorylation: LFFDYRYsQADALKY | function: protein degradation; molecular association, regulation | process: cell cycle regulation; DNA repair, induced | protein binding: SUZ12 (disrupted); EED (disrupted) | PMID 24162653
